Pathway figure: Viral strategies for activating and exploiting the UPR
Paper: Hijacking the unfolded protein response (UPR) pathway: Balancing viral infection and host cell survival. Haoyu Chen, et al. J Biol Chem. 2026 Jan;302(1). PMC12800702, F2

Caption: Viral strategies for activating and exploiting the UPR. Viruses employ a two-pronged strategy to first robustly activate the UPR and then systematically exploit its pathways to support their replication cycle. The activation mechanisms (left panel) are initiated by both general metabolic stress and targeted molecular interactions. General stress arises from the overwhelming demand of viral protein synthesis, which creates proteotoxic stress, and from the perturbation of host lipid metabolism linked to viral replication. In parallel, viruses utilize specific proteins for direct and precise manipulation, such as sequestering the master chaperone BiP with unfolded viral glycoproteins (HCV E1/E2) or directly binding to and modulating the core UPR sensors, as exemplified by severe acute respiratory syndrome coronavirus (SARS-CoV) proteins. Once the UPR is active (right panel), viruses repurpose its signaling outputs to establish a pro-viral state. Key exploitation strategies include hijacking the IRE1-XBP1s axis to drive membrane biogenesis, thereby expanding the ER and constructing membranous scaffolds essential for viral replication factories. Additionally, viruses co-opt the upregulated host chaperone machinery to ensure the correct folding and assembly of their own proteins, and can even commandeer UPR transcription factors like XBP1s to directly bind to viral promoters and enhance the expression of viral genes
